Reaction: Alginate 3 units of acetylated D mannuronate and 2 units ofL guluronate = Polymer 5 units of D mannuronate 3 units acetylated
Not balanced or not checked.

The same reaction in each source database:
- BiGG: Alginate  3 units of acetylated D mannuronate and 2 units ofL guluronate = Polymer  5 units  of D mannuronate  3 units acetylated

Names: Alginate C5 mannuronate epimerase

Source identifiers: BiGG ALGE7
MetaNetX MNXR154568
